MNXR130806: D-stereospecific aminopeptidase

Reaction: glycinamide (MNXM18177) + H(+) (MNXM1) + H2O (WATER) = glycine (MNXM29) + NH4(+) (MNXM729302)
Mass and charge balanced.
Compounds:
- glycinamide (MNXM18177; chebi:42843), C2H6N2O, charge 0, SMILES NCC(N)=O
- H(+) (MNXM1; mnx:PROTON), H, charge 1, SMILES [H+]
- H2O (WATER; mnx:WATER), H2O, charge 0, SMILES [H]O[H]
- glycine (MNXM29; chebi:57305), C2H5NO2, charge 0, SMILES [NH3+]CC(=O)[O-]
- NH4(+) (MNXM729302; chebi:28938), H4N, charge 1, SMILES [H][N+]([H])([H])[H]
EC numbers: 3.4.11.19 (D-stereospecific aminopeptidase)

The same reaction in each source database:
- SABIO-RK 11805: H2O + Glycine amide = Glycine + NH3
